MNXR123312: Enterobacter ribonuclease

Reaction: 2 an rRNA fragment (MNXM163308) = a single-stranded oligoribonucleotide (MNXM733350) + H2O (WATER)
Not balanced or not checked.
EC numbers: 4.6.1.21 (Enterobacter ribonuclease)

The same reaction in each source database:
- MetaCyc RXN0-6527: a single-stranded RNA + H2O => 2 an rRNA fragment
